Organism: Homo sapiens

Regulation collected from pathway and interaction resources:
ATM (Serine-protein kinase ATM) acts on [this gene product] [SPIKE; PMID 17525332]
CDK2 (Cyclin-dependent kinase 2) acts on [this gene product] [PhosphoSite; PMID 31615875]
AR (Androgen receptor) regulates transcription of [this gene product] [HTRIdb; PMID 20610535]
Phosphorylation at Ser95 by CDK2 [PhosphoSite]
Phosphorylation at Ser111 by CDK2 [PhosphoSite]

Intercellular roles and location: intracellular

Target: ETAA1
Identifier: Q9NY74
Protein name: Ewing's tumor-associated antigen 1